LSM3 (SGD:S000006434)
GO-CAM causal activity model. Organism: Saccharomyces cerevisiae S288C.

Annotated activities:
- LSM3 acts in mRNA splicing, via spliceosome [PMID 10428970]
Other statements:
- LSM3 (contributes to RNA binding) [PMID 10369684]
- LSM3 (located in cytoplasm) [PMID 22842922]
- LSM3 (located in nucleolus) [PMID 15075370]
- LSM3 (located in nucleus) [PMID 22842922]
- LSM3 (part of Lsm1-7-Pat1 complex) [PMID 24139796]
- LSM3 (part of U4/U6 x U5 tri-snRNP complex) [PMID 10449419]
- LSM3 (part of U6 snRNP) [PMID 10369684]
- LSM3 (part of sno(s)RNA-containing ribonucleoprotein complex) [PMID 15075370]